Type: protein
Organism: Homo sapiens

Targets:
[this protein] up-regulates Excitatory_synaptic_transmission (phenotype) (indirect). PMID 24564659
[this protein] up-regulates the quantity of D-serine (small molecule) by relocalization. PMID 12393813
[this protein] up-regulates the quantity of calcium(2+) (small molecule) by relocalization. PMID 29953871

Regulator: GRIK5
Identifier: Q16478
Protein name: Glutamate receptor ionotropic, kainate 5